ATG4B (Homo sapiens): relations recorded in PhosphoSitePlus

ATG4B has its phosphorylation controlled by AKT1 [PMID 27251275, 29165041, 33607258]; PFKP [PMID 27251275, 29165041, 33607258]; STK26 [PMID 17081983, 19369195, 19651622, 19664994, 19690332, 20068231 and 19 more]; ULK1 [PMID 18187866, 28821708].